(2E,9Z,12Z,15Z,18Z,21Z)-tetracosahexaenoyl-CoA (cpd31969) in ModelSEED biochemistry

formula C45H66N7O17P3S, charge -4, mass 1102.034; SMILES CC/C=C\C/C=C\C/C=C\C/C=C\C/C=C\CCCCC/C=C/C(=O)SCCNC(=O)CCNC(=O)[C@H](O)C(C)(C)COP(=O)([O-])OP(=O)([O-])OC[C@H]1O[C@@H](n2cnc3c(N)ncnc32)[C@H](O)[C@@H]1OP(=O)([O-])[O-]; InChIKey MMZJVINJFSRJOK-CYNJBPNESA-J

Synonyms: (2E,9Z,12Z,15Z,18Z,21Z)-tetracosahexaenoyl-coenzyme A(4-); 2trans,9cis,12cis,15cis,18cis,21cis-tetracosahexaenoyl-CoA(4-); 3'-phosphonatoadenosine 5'-{3-[(3R)-3-hydroxy-4-({3-[(2-{[(2E,9Z,12Z,15Z,18Z,21Z)-tetracosa-2,9,12,16,18,21-hexaenoyl]sulfanyl}ethyl)amino]-3-oxopropyl}amino)-2,2-dimethyl-4-oxobutyl] diphosphate}

MetaCyc CPD-17383; ChEBI 76464

Formed in:
- (3R)-hydroxy-all-cis-9,12,15,18,21-tetracosapentaenoyl-CoA <=> H2O + (2E,9Z,12Z,15Z,18Z,21Z)-tetracosahexaenoyl-CoA (rxn48270)
Consumed in:
- NADPH + H+ + (2E,9Z,12Z,15Z,18Z,21Z)-tetracosahexaenoyl-CoA => NADP + (9Z,12Z,15Z,18Z,21Z)-Tetracosaheptaenoyl-CoA (rxn44969)